chromic chloride
Gallus gallus, Comparative Toxicogenomics Database, MeSH C022990

Chromic chloride affects the activity of protein:
- CAT (PMID 25800437)

Effects on cell and tissue processes:
- chromic chloride affects glutathione biosynthetic process, in Liver (PMID 25800437)
- chromic chloride affects glutathione peroxidase activity, in Liver (PMID 25800437)
- chromic chloride results in increased hydrogen peroxide biosynthetic process, in Liver (PMID 25800437)
- chromic chloride affects superoxide dismutase activity, in Liver (PMID 25800437)
